Pathway: glycogen biosynthesis
Organism: Vibrio parahaemolyticus serotype O3:K6 (strain RIMD 2210633)

Class: Glycan biosynthesis

Member: Glycogen synthase, gene glgA (VP1024), UniProt Q87QX5, EC 2.4.1.21
  [(1->4)-alpha-D-glucosyl](n) + ADP-alpha-D-glucose = [(1->4)-alpha-D-glucosyl](n+1) + ADP + H(+) [RHEA:18189]
  Evidence for the pathway: by sequence model
Member: 1,4-alpha-glucan branching enzyme GlgB, gene glgB (VPA1618), UniProt Q87FR0, EC 2.4.1.18
  Transfers a segment of a (1->4)-alpha-D-glucan chain to a primary hydroxy group in a similar glucan chain.
  Function: Catalyzes the formation of the alpha-1,6-glucosidic linkages in glycogen by scission of a 1,4-alpha-linked oligosaccharide from growing alpha-1,4-glucan chains and the subsequent attachment of the oligosaccharide to the alpha-1,6 position.
  Evidence for the pathway: by sequence model
Member: Glucose-1-phosphate adenylyltransferase 1, gene glgC1 (VP1023), UniProt Q87QX6, EC 2.7.7.27
  alpha-D-glucose 1-phosphate + ATP + H(+) = ADP-alpha-D-glucose + diphosphate [RHEA:12120]
  Function: Involved in the biosynthesis of ADP-glucose, a building block required for the elongation reactions to produce glycogen. Catalyzes the reaction between ATP and alpha-D-glucose 1-phosphate (G1P) to produce pyrophosphate and ADP-Glc.
  Evidence for the pathway: by sequence model
Member: Glucose-1-phosphate adenylyltransferase 2, gene glgC2 (VPA0833), UniProt Q87HX3, EC 2.7.7.27
  alpha-D-glucose 1-phosphate + ATP + H(+) = ADP-alpha-D-glucose + diphosphate [RHEA:12120]
  Evidence for the pathway: by sequence model
